Enzyme: O-sialoglycoprotein endopeptidase
EC 3.4.24.57
Class: Hydrolases > Acting on peptide bonds (peptidases) > Metalloendopeptidases
Also called: glycoprotease; glycophorin A proteinase; glycoproteinase; sialoglycoprotease; sialoglycoproteinase

[Reaction]
  Hydrolysis of O-sialoglycoproteins
  cleaves -Arg31!Asp- bond in glycophorin A. Does not cleave unglycosylated proteins, desialylated glycoproteins or glycoproteins that are only N-glycosylated

[Comment]
  An enzyme secreted by the bacterium Pasteurella haemolytica. Inhibited by EDTA (100 mM) and 1,10-phenanthroline. Type example of peptidase family M22

[History]
  EC 3.4.24.57 created 1993

[References]
  Abdullah KM et al. Cloning, nucleotide sequence, and expression of the Pasteurella haemolytica A1 glycoprotease gene. J Bacteriol 173:5597-603 (1991) PMID:1885539
  Abdullah KM et al. A neutral glycoprotease of Pasteurella haemolytica A1 specifically cleaves O-sialoglycoproteins. Infect Immun 60:56-62 (1992) PMID:1729196
  Sutherland DR et al. Cleavage of the cell-surface O-sialoglycoproteins CD34, CD43, CD44, and CD45 by a novel glycoprotease from Pasteurella haemolytica. J Immunol 148:1458-64 (1992) PMID:1371528
